Regulator: BCL11A (BCL11 transcription factor A)
Species: Homo sapiens
Database: CollecTRI2
Regulator class: DNA-binding transcription factor
Content: signed links from curated resources and from text mining of abstracts (ExTRI2); counts in brackets are statements of an increase or a decrease

Activated targets (18):
- AR (androgen receptor): ExTRI2; PMID 32218847
- DCC (DCC netrin 1 receptor): ExTRI2, GEREDB (2 up, 0 down); PMID 20534004, 19616629
- FLG (filaggrin): ExTRI2; PMID 29044125
- FLT3 (fms related receptor tyrosine kinase 3): ExTRI2; PMID 23741395
- FRZB (frizzled related protein): ExTRI2, Pavlidis2021; PMID 22491945
- GATA1 (GATA binding protein 1): ExTRI2, TRRUST; PMID 23071749, 20542454
- HBE1 (hemoglobin subunit epsilon 1): ExTRI2, Pavlidis2021; PMID 23576758, 20395365
- ID3 (inhibitor of DNA binding 3): Pavlidis2021 (2 up, 0 down); PMID 24591644
- IL7R (interleukin 7 receptor): ExTRI2; PMID 23741395
- ISL1 (ISL LIM homeobox 1): ExTRI2; PMID 29975921
- MAP1B (microtubule associated protein 1B): ExTRI2, GEREDB (2 up, 0 down); PMID 19616629, 20534004
- MAP2 (microtubule associated protein 2): ExTRI2; PMID 20534004
- NTHL1 (nth like DNA glycosylase 1): ExTRI2; PMID 36186110
- RAG1 (recombination activating 1): ExTRI2; PMID 29038163
- RAG2 (recombination activating 2): ExTRI2; PMID 29038163
- SOX6 (SRY-box transcription factor 6): ExTRI2; PMID 37744176
- SPP1 (secreted phosphoprotein 1): ExTRI2; PMID 37148312
- TCF4 (transcription factor 4): ExTRI2, Pavlidis2021; PMID 24591644

Repressed targets (23):
- ASB2 (ankyrin repeat and SOCS box containing 2): ExTRI2; PMID 34714913
- CDKN1A (cyclin dependent kinase inhibitor 1A): ExTRI2 (1 up, 2 down); PMID 29263092, 18948576
- CDKN2B-AS1 (CDKN2B and CDKN2A antisense cis and trans regulatory RNA 1): ExTRI2; PMID 30870006
- CLEC5A (C-type lectin domain containing 5A): ExTRI2; PMID 34714913
- DNMT1 (DNA methyltransferase 1): ExTRI2; PMID 37548553
- ESR1 (estrogen receptor 1): ExTRI2; PMID 34845001
- FCGR3A (Fc gamma receptor IIIa): ExTRI2; PMID 34714913
- HBB (hemoglobin subunit beta): ExTRI2, Pavlidis2021 (5 up, 4 down); PMID 23576758, 19056937, 20395365, 25107887, 24353450, 27599293, 32300607, 24112054 and 4 more
- HBG1 (hemoglobin subunit gamma 1): ExTRI2, GOA, SIGNOR, GEREDB, Pavlidis2021 (7 up, 89 down); PMID 29606353, 20395365, 20712774, 19657335, 23576758, 26342260, 33283990, 23798711 and 64 more
- HBG2 (hemoglobin subunit gamma 2): ExTRI2, GOA, SIGNOR, Pavlidis2021 (0 up, 13 down); PMID 19153051, 20712774, 29606353, 20395365, 23576758, 31698466, 35656314, 35793591
- HBZ (hemoglobin subunit zeta): ExTRI2, GOA (0 up, 2 down); PMID 29606353, 35839780
- INS (insulin): ExTRI2; PMID 30242153
- ITGA6 (integrin subunit alpha 6): ExTRI2; PMID 32576660
- MAP4K1 (mitogen-activated protein kinase kinase kinase kinase 1): ExTRI2 (0 up, 2 down); PMID 30870006
- MBNL1 (muscleblind like splicing regulator 1): ExTRI2; PMID 32576660
- MDM2 (MDM2 proto-oncogene): ExTRI2 (1 up, 1 down); PMID 23230003, 27573292, 29263092, 28544358
- NR2F1 (nuclear receptor subfamily 2 group F member 1): ExTRI2; PMID 34963132
- SEMA3C (semaphorin 3C): ExTRI2; PMID 26182416
- SIRT1 (sirtuin 1): NTNU Curated; PMID 15639232
- SOD1 (superoxide dismutase 1): ExTRI2; PMID 36178486
- SPI1 (Spi-1 proto-oncogene): ExTRI2; PMID 34714913
- TBR1 (T-box brain transcription factor 1): ExTRI2 (1 up, 2 down); PMID 25972180
- TP53 (tumor protein p53): ExTRI2 (0 up, 3 down); PMID 23230003

Targets with no sign in the literature, given a positive sign by the database's default rules (17):
- BCL2 (BCL2 apoptosis regulator): ExTRI2; PMID 23230003
- BCL6 (BCL6 transcription repressor): ExTRI2; PMID 35766181
- BDNF (brain derived neurotrophic factor): ExTRI2; PMID 36316156
- CDKN2A (cyclin dependent kinase inhibitor 2A): HTRI; PMID 19340300
- COL4A1 (collagen type IV alpha 1 chain): ExTRI2; PMID 37148312
- COL4A2 (collagen type IV alpha 2 chain): ExTRI2; PMID 37148312
- EBF1 (EBF transcription factor 1): ExTRI2; PMID 12717432
- FN1 (fibronectin 1): ExTRI2; PMID 37148312
- FOSL2 (FOS like 2, AP-1 transcription factor subunit): ExTRI2; PMID 29044125
- GCG (glucagon): ExTRI2; PMID 23557703
- HBA2 (hemoglobin subunit alpha 2): ExTRI2; PMID 34336034
- HBD (hemoglobin subunit delta): ExTRI2; PMID 22801970, 20395365, 24112054
- ID2 (inhibitor of DNA binding 2): ExTRI2; PMID 24591644
- KMT5A (lysine methyltransferase 5A): ExTRI2; PMID 30127402
- NR2F2 (nuclear receptor subfamily 2 group F member 2): ExTRI2; PMID 37316757
- PAX5 (paired box 5): ExTRI2; PMID 12717432
- PTEN (phosphatase and tensin homolog): ExTRI2; PMID 28544358
